Candidate Homo sapiens genes, from OCR of the figure and alias matching: IL1B, TNF, MT-CO2

Caption: XFBD alleviates ALI by inhibiting the NF-κB pathway.
Paper: Xuanfei Baidu Formula attenuates LPS-induced acute lung injury by inhibiting the NF-κB signaling pathway. Yanru Zhu, et al. J Ethnopharmacol. 2022 Oct 14 ;301:115833-115833. PMC9562620, F9
Pathway figure: Xuanfei Baidu Formula attenuates LPS-induced acute lung injury by inhibiting the NFKB signaling pathway
